Other reactions (part 31 of 36)

ModelSEED model template for mycobacteria. Each reaction is followed by the functional roles that bring it into a model.

H2O2 + H+ + Cytochrome c2+ => 2 H2O + Cytochrome c3+ (rxn31382; gapfilling)
10 2-Oxoglutarate + 10 L-Glutamine + 20 H+ + 7 Reducedferredoxin <=> 20 L-Glutamate + 7 Oxidizedferredoxin (rxn31383; gapfilling)
O2 + L-Ascorbate + 3 H+ => 2 H2O + Dehydroascorbate (rxn31384; gapfilling)
3 O2 + 8 H+ + 4 Cytochrome c2+ => 6 H2O + 4 Cytochrome c3+ (rxn31385; gapfilling)
NADH + H+ + Ascorbate radical => NAD + L-Ascorbate (rxn31387; gapfilling)
2 H2O + 2 Urea => 2 CO2 + 3 NH3 (rxn31388; gapfilling)
2 H+ + enol-Oxaloacetate <=> Pyruvate + CO (rxn31390; gapfilling)
H2O + Glycine + Cytochrome c3+ => NH3 + Glyoxalate + H+ + Cytochrome c2+ (rxn31395; gapfilling)
H2O2 + Methanol => 2 H2O + Formaldehyde (rxn31397; gapfilling)
Cytochrome c3+ + L-Galactono-1,4-lactone <=> L-Ascorbate + 2 H+ + Cytochrome c2+ (rxn31398; gapfilling)
H2O2 + L-Ascorbate => H2O + 2 H+ + Dehydroascorbate (rxn31399; gapfilling)
Nitrite + Reducedferredoxin => H2O + NH3 + Oxidizedferredoxin (rxn31402; gapfilling)
2 O2 + Glycerol-3-phosphate => H2O2 + Glycerone-phosphate (rxn31405; gapfilling)
Glycerol-3-phosphate + alpha-D-Glucose <=> D-glucose-6-phosphate + Glycerol (rxn31407; gapfilling)
3 H2O + NADP + H2S <=> NADPH + 5 H+ + Sulfite (rxn31408; gapfilling)
H2O + H2S + Oxidizedferredoxin => Sulfite + Reducedferredoxin (rxn31409; gapfilling)
H2O + Melibiose => Galactose + alpha-D-Glucose (rxn31411; gapfilling)
5 NADPH + 3 Oxidizedferredoxin => 5 NADP + 5 H+ + 3 Reducedferredoxin (rxn31414; gapfilling)
2 O2 + 2-Oxoglutarate + L-Proline => CO2 + Succinate + trans-4-Hydroxy-L-proline (rxn31415; gapfilling)
16 Glycerol + 33 Fatty acid <=> 33 H+ + 19 Triglyceride (rxn31418; gapfilling)
2 H+ + 2-isopropyl-3-oxosuccinate <=> 4MOP + CO (rxn31421; gapfilling)
NADPH + 5 H+ + Geranylgeranyl diphosphate => NADP + Phytyl diphosphate (rxn31424; gapfilling)
Cytochrome c3+ + Ubiquinol-6 <=> 2 H+ + Cytochrome c2+ + Q (rxn31429; gapfilling)
2 H2O + 2 ATP + Benzoyl-CoA + AH2 <=> 2 Phosphate + Cyclohexa-1,5-dienecarbonyl-CoA + A (rxn31432; gapfilling)
6 H+ + 5 PRPP + 3 Quinolinate <=> 6 PPi + 13 CO + 3 Nicotinate ribonucleotide (rxn31437; gapfilling)
H2O + Selenide + Oxidizedferredoxin <=> Selenite + Reducedferredoxin (rxn31438; gapfilling)
H2O + O2 + H+ + (S)-Methylmalonate semialdehyde => 2 H2O2 + Methylmalonate (rxn31442; gapfilling)
H+ + L-3-Cyanoalanine + DL-Glutamate => H2O + CO2 + gamma-Glutamyl-3-aminopropiononitrile (rxn31443; gapfilling)
Neurosporene + H2 => zeta-Carotene (rxn31452; gapfilling)
4 CO2 + 4 3-Oxohexanoyl-[acp] + 15 ACP => 18 H+ + 15 Butyryl-ACP + 4 Malonyl-acyl-carrierprotein- (rxn31460; gapfilling)
O2 + 2-Oxoglutarate + Resivit <=> H2O + CO2 + Succinate + 3 H+ + IdB 1027 (rxn31465; gapfilling)
28 O2 + 28 2-Oxoglutarate + 32 Leucodelphinidin <=> 28 H2O + 28 CO2 + 43 Succinate + 80 H+ + 28 Ephdine (rxn31466; gapfilling)
alpha-Maltose <=> D-Glucose + Amylose (rxn31468; gapfilling)
(S)-1-Phenylethanol <=> 2 H+ + Acetophenone + e- (rxn31471; gapfilling)
DDA <=> CO + DDM (rxn31472; gapfilling)
33 ATP + 26 L-Glutamate + 12 tRNA-Glu <=> 22 PPi + 43 AMP + 6 H+ + 6 L-Glutamyl-tRNA-Glu (rxn31475; gapfilling)
UDP + Glycan => UDP-N-acetylglucosamine + N-Acetyl-D-glucosaminyldiphosphodolichol (rxn31485; gapfilling)
GDP-mannose + Glycan <=> GDP + (GlcNAc)2(Man)1(PP-Dol)1 (rxn31487; gapfilling)
UDP-N-acetylglucosamine + (MurNAc)1(D-Ala-D-Ala-A2pm-gamma-D-Glu-Ala)1(PP-Und)1 <=> UDP + (GlcNAc)1(MurNAc)1(D-Ala-D-Ala-A2pm-gamma-D-Glu-Ala)1(PP-Und)1 (rxn31498; gapfilling)
NADPH + 4 H+ + IdB 1027 <=> NADP + (-)-Epicatechin (rxn31512; gapfilling)
NADPH + 4 H+ + Ephdine <=> NADP + (-)-Epigallocatechin (rxn31513; gapfilling)
S-Adenosyl-L-methionine + CoproporphyrinogenIII => 2 CO2 + L-Methionine + H+ + ProtoporphyrinogenIX + 5'-Deoxyadenosine (rxn31515; gapfilling)
O2 + Choline + Reducedferredoxin => H2O + Betaine aldehyde + Oxidizedferredoxin (rxn31521; gapfilling)
L-Ascorbate + Cytochrome c3+ => Cytochrome c2+ + Dehydroascorbate (rxn31523; gapfilling)
S-Adenosyl-L-methionine + 2 S + Protein N6-(octanoyl)lysine <=> L-Methionine + H+ + 5'-Deoxyadenosine + Protein N6-(lipoyl)lysine (rxn31528; gapfilling)
S-Adenosyl-L-methionine + 2 S + Octanoyl-ACP <=> L-Methionine + H+ + 5'-Deoxyadenosine + Lipoyl-ACP (rxn31529; gapfilling)
2 H+ + Phytoene => 2 Geranylgeranyl diphosphate (rxn31537; gapfilling)
6 H+ + 6 2-Fluorocyclohexadiene-cis,cis-1,2-diol-1-carboxylate <=> 7 Catechol (rxn31543; gapfilling)
NADPH + O2 + L-Tyrosine => H2O + NADP + CO2 + H+ + (Z)-4-Hydroxyphenylacetaldehyde-oxime (rxn31547; gapfilling)
5 H+ + 5 2-C-methyl-D-erythritol2-4-cyclodiphosphate + 2 Reducedferredoxin => 5 H2O + 5 1-Hydroxy-2-methyl-2-butenyl 4-diphosphate + 2 Oxidizedferredoxin (rxn31548; gapfilling)
0.378 L-Glutamate + 0.74 Glycine + 0.624 L-Alanine + 0.38 L-Lysine + 0.417 L-Aspartate + 0.319 L-Arginine + 0.529 L-Serine + 0.372 L-Methionine + 0.272 L-Tryptophan + 0.336 L-Phenylalanine + 0.307 L-Tyrosine + 0.423 L-Leucine + 0.358 L-Histidine + 0.483 L-Proline + 0.474 L-Valine + 0.467 L-Threonine + 0.423 L-Isoleucine + 0.231 L-Cystine <=> Amino acid (rxn31586; gapfilling)
0.146 Sucrose + 0.111 D-Fructose + 0.067 D-Ribose + 0.055 Galactose + 0.055 D-Mannose + 0.086 UDPgalacturonate + 0.278 alpha-D-Glucose + 2.33 Hemicellulose <=> Carbohydrates (rxn31587; gapfilling)
Glycerol + Linoleate => 3 H2O + Glyceroltrilinolate (rxn31588; gapfilling)
Glycerol + Linolenate => 3 H2O + Glyceroltrilinoleate (rxn31589; gapfilling)
Glycerol + Palmitate => 3 H2O + glycerol tripalmitate (rxn31591; gapfilling)
Glycerol + Palmitoleic acid <=> 3 H2O + Glyceroltripalmitoleate (rxn31592; gapfilling)
3 H2O + Glyceroltristearate => Glycerol + ocdca (rxn31593; gapfilling)
Hemicellulose => 0.144 Galactose + 0.3 D-Mannose + 1.248 Xylose + 0.166 Glucuronate + 0.548 D-Arabinose + 0.166 D-Galacturonate + 3.253 alpha-D-Glucose (rxn31594; gapfilling)
lipids => 1.466 Glycerol trioleate + 0.373 glycerol tripalmitate + 1.035 Glyceroltrilinolate + 0.157 Glyceroltrilinoleate + 0.034 Glyceroltripalmitoleate + 0.093 Glyceroltristearate (rxn31596; gapfilling)
5.641 Cl- + 20.461 K+ <=> Materials (rxn31597; gapfilling)
6.799 Protein + 0.781 Amino acid + 0.061 Nucleic_acids <=> Nitrogenous compounds (rxn31598; gapfilling)
Nucleic_acids => 0.246 ATP + 0.239 GTP + 0.259 CTP + 0.258 UTP + 0.254 dATP + 0.246 dGTP + 0.268 dCTP + 0.259 TTP (rxn31599; gapfilling)
Organic_acids => 1.515 Oxaloacetate + 0.676 Glyoxalate + 0.746 L-Malate + 1.562 Citrate + 0.555 Oxalate + 1.724 cis-Aconitate (rxn31600; gapfilling)
1.527 L-Glutamate + 0.044 Glycine + 1.153 L-Alanine + 5.7e-05 L-Lysine + 0.414 L-Aspartate + 0.096 L-Arginine + 0.612 L-Serine + 0.123 L-Methionine + 0.004 L-Tryptophan + 0.313 L-Phenylalanine + 0.244 L-Tyrosine + 1.509 L-Leucine + 0.091 L-Histidine + 0.762 L-Proline + 0.249 L-Valine + 0.175 L-Threonine + 0.464 L-Isoleucine + 0.031 L-Cystine <=> Protein (rxn31601; gapfilling)
C00267_biomass => alpha-D-Glucose (rxn31608; gapfilling)
Gln-tRNA(Gln) <=> tRNA(Gln) + C00064_biomass (rxn31616; gapfilling)
C00089_biomass => Sucrose (rxn31619; gapfilling)
C02336_biomass => beta-D-Fructose (rxn31629; gapfilling)
Cellulose <=> C00760_biomass (rxn31630; gapfilling)
C00249_biomass => Palmitate (rxn31631; gapfilling)
PPi + C00131_biomass => dATP (rxn31632; gapfilling)
PPi + C00286_biomass => dGTP (rxn31633; gapfilling)
PPi + C00458_biomass => dCTP (rxn31634; gapfilling)
PPi + C00459_biomass => TTP (rxn31635; gapfilling)
PPi + C00044_biomass => GTP (rxn31637; gapfilling)
PPi + C00063_biomass => CTP (rxn31638; gapfilling)
PPi + C00075_biomass => UTP (rxn31639; gapfilling)
C00181_biomass => Xylose (rxn31641; gapfilling)
CO2 + Acetaldehyde => ADP + Pyruvate (rxn31646; gapfilling)
H2O + NAD + RCHO => NADH + 2 ADP + Carboxylic acid (rxn31647; gapfilling)
CO2 + RCHO => ADP + 2-Oxo acid (rxn31648; gapfilling)
ATP + D-fructose-6-phosphate => 3 ADP + D-fructose-1,6-bisphosphate (rxn31649; gapfilling)
ATP + D-Fructose => 3 ADP + D-fructose-6-phosphate (rxn31650; gapfilling)
PPi + D-fructose-6-phosphate => ADP + Phosphate + D-fructose-1,6-bisphosphate (rxn31651; gapfilling)
UTP + D-fructose-6-phosphate => ADP + UDP + D-fructose-1,6-bisphosphate (rxn31652; gapfilling)
ITP + D-fructose-6-phosphate => ADP + IDP + D-fructose-1,6-bisphosphate (rxn31653; gapfilling)
ITP + D-Fructose => ADP + D-fructose-6-phosphate + IDP (rxn31654; gapfilling)
H2O + Lecithin => ADP + Phosphocholine + 1,2-Diacyl-sn-glycerol (rxn31655; gapfilling)
CO2 + alpha-Tolualdehyde => ADP + Phenylpyruvate (rxn31656; gapfilling)
ATP + Sedoheptulose7-phosphate => 3 ADP + Sedoheptulose 1,7-bisphosphate (rxn31658; gapfilling)
Phosphate + C00281 => H2O + Sedoheptulose 1,7-bisphosphate (rxn31659; gapfilling)
2-Oxoglutarate + L-Cysteate <=> 3-Sulfopyruvate + DL-Glutamate (rxn31662; gapfilling)
2-Oxoglutarate + 3-Sulfinoalanine <=> 3-Sulfinopyruvate + DL-Glutamate (rxn31663; gapfilling)
CO2 + o-Aminophenol => ADP + 3-Hydroxyanthranilate (rxn31664; gapfilling)
H2O + O2 + Indoleacetaldehyde => ADP + H2O2 + Indoleacetate (rxn31665; gapfilling)
ATP + CoA + 4-Hydroxyphenylacetate => ADP + PPi + AMP + 4-Hydroxyphenylacetyl-CoA (rxn31666; gapfilling)
Cyanohydrin <=> HCN + C00709 (rxn31668; gapfilling)
NADPH + O2 + 2 ADP + R-CN <=> H2O + NADP + Cyanohydrin (rxn31669; gapfilling)
HCN + Cysteine <=> ADP + H2S + L-3-Cyanoalanine (rxn31670; gapfilling)
H2O + Phosphatidylinositol => ADP + Inositol 1-phosphate + 1,2-Diacyl-sn-glycerol (rxn31671; gapfilling)
UDP-galactose + Glucocerebroside => ADP + UDP + LacCer (rxn31672; gapfilling)
NAD + 2-methyl-3-hydroxy-butyryl-CoA => NADH + ADP + 2-Methylacetoacetyl-CoA (rxn31677; gapfilling)
NADPH + trans,trans-2,3,4,5-Tetradehydroacyl-CoA => NADP + 3 ADP + trans-2-Enoyl-CoA (rxn31680; gapfilling)
ATP + H2CO3 + Holo-[carboxylase] => 3 ADP + Phosphate + Carboxybiotin-carboxyl-carrier protein (rxn31681; gapfilling)
2 H2O + NAD + 3-Hydroxy-L-1-pyrroline-5-carboxylate => NADH + ADP + L-erythro-4-Hydroxyglutamate (rxn31682; gapfilling)
2 H2O + NADP + 3-Hydroxy-L-1-pyrroline-5-carboxylate => NADPH + ADP + L-erythro-4-Hydroxyglutamate (rxn31683; gapfilling)
Propionyl-CoA + C05461 => CoA + 3alpha,7alpha-Dihydroxy-5beta-24-oxocholestanoyl-CoA (rxn31685; gapfilling)
Cyanohydrin + C00293 => H2O + Cyanoglycoside (rxn31688; gapfilling)
NADPH + O2 + 2-Octaprenyl-6-methoxyphenol => H2O + NADP + ADP + 2-Octaprenyl-6-methoxy-1,4-benzoquinone (rxn31692; gapfilling)
alpha-Maltose <=> Amylose + C00293 (rxn31696; gapfilling)
H2O + NADP + Nitrite + Chinone <=> NADPH + O2 + ADP + PNP (rxn31699; gapfilling)
H2O + NADP + FADH2 + Styrene oxide => NADPH + O2 + 3 ADP + FAD + Styrene (rxn31705; gapfilling)
Phenol + C06235 => Phenylphosphate + RH (rxn31707; gapfilling)
NADP + Lathosterol => NADPH + ADP + 5alpha-Cholesta-7,24-dien-3beta-ol (rxn31710; gapfilling)
UDP + G00002 => UDP-N-acetylglucosamine + N-Acetyl-D-glucosaminyldiphosphodolichol (rxn31711; gapfilling)
GDP-mannose + G00002 <=> GDP + (GlcNAc)2(Man)1(PP-Dol)1 (rxn31712; gapfilling)
GDP-L-fucose + (GlcNAc)4(Man)3(Asn)1 <=> GDP + (GlcNAc)4(LFuc)1(Man)3(Asn)1 (rxn31713; gapfilling)
H2O + trans-4-Carboxymethylenebut-2-en-4-olide => ADP + Maleylacetate (rxn31716; gapfilling)
H2O + NADP + Hydroxyquinol => NADPH + O2 + ADP + Quinol (rxn31717; gapfilling)
NAD + (3S)-3-Hydroxyadipyl-CoA => NADH + ADP + 3-Oxoadipyl-CoA (rxn31720; gapfilling)
CO2 + Acetaldehyde => ADP + 3-Oxopropanoate (rxn31722; gapfilling)
Echinenone => 3-Hydroxyechinenone (rxn31724; gapfilling)
2 ATP + NH3 + H2CO3 => 3 ADP + Phosphate + Carbamoylphosphate (rxn31726; gapfilling)
NADPH + O2 + L-Tryptophan => H2O + NADP + ADP + CO2 + 3-Indoleacetaldoxime (rxn31729; gapfilling)
ATP + L-Serine + tRNA(Sec) <=> 2 ADP + PPi + AMP + L-Seryl-tRNA(Sec) (rxn31730; gapfilling)
NADP + Choline => NADPH + ADP + Betaine aldehyde (rxn31731; gapfilling)
Indoleacetate => ADP + indol (rxn31732; gapfilling)
H2O + 4-N-(N-Acetyl-D-glucosaminyl)-protein => ADP + N-Acetyl-beta-D-glucosaminylamine + Peptide L-aspartate (rxn31733; gapfilling)
C00293 => alpha-D-Glucose (rxn31735; gapfilling)
C00255_biomass => Riboflavin (rxn31738; gapfilling)
C00120_biomass => BIOT (rxn31739; gapfilling)
C00399_biomass => Q (rxn31741; gapfilling)
Thiamin => C00378_biomass (rxn31742; gapfilling)
Nicotinamide <=> C00153_biomass (rxn31743; gapfilling)
NAD + 4-hydroxyproline => NADH + 2 H+ + 3-Hydroxy-L-1-pyrroline-5-carboxylate (rxn31762; gapfilling)
Isopentenyldiphosphate + all-trans-Heptaprenyl diphosphate => PPi + Farnesylfarnesylgeraniol (rxn31768; gapfilling)
FAD + OPC6-CoA <=> FADH2 + OPC6-trans-2-enoyl-CoA (rxn31879; gapfilling)
H2O + L-PHOSPHATIDATE <=> Phosphate + 1,2-Diacyl-sn-glycerol (rxn32013; gapfilling)
2 S-Adenosyl-L-methionine + Dethiobiotin + S-donor <=> 2 L-Methionine + 2 H+ + BIOT + 2 5'-Deoxyadenosine (rxn32031; gapfilling)
FAD + OPC8-CoA <=> FADH2 + OPC8-trans-2-enoyl-CoA (rxn32032; gapfilling)
3 H2O + 3 ATP => 3 ADP + 3 Phosphate + 3 H+ + 8 hn (rxn32035; gapfilling)
NADP + 4-hydroxyproline => NADPH + 2 H+ + 3-Hydroxy-L-1-pyrroline-5-carboxylate (rxn32054; gapfilling)
L-Galactono-1,4-lactone + 2 Cytochromes-C-Oxidized <=> L-Ascorbate + 2 H+ + 2 Cytochrome c2+ (rxn32129; gapfilling)
FAD + OPC4-CoA <=> FADH2 + OPC4-trans-2-enoyl-CoA (rxn32146; gapfilling)
H+ + 4-Methyl-5--2-phosphoethyl-thiazole + 4-amino-5-hydroxymethyl-2-methylpyrimidine-pyrophosphate => PPi + Thiamine phosphate (rxn32181; gapfilling)
D-Glucose + Amylose <=> Maltose (rxn32254; gapfilling)
H2O + NAD + L-Lactaldehyde <=> NADH + 2 H+ + Lactate (rxn32268; gapfilling)
O2 + L-Ascorbate + 2 H+ => 2 H2O + Ascorbate radical (rxn32278; gapfilling)
O2 + 2-Oxoglutarate + L-Proline => CO2 + Succinate + 4-hydroxyproline (rxn32280; gapfilling)
1-18:3-2-18:2-monogalactosyldiacylglycerol => H2O + 1,2-(9Z,12Z,15Z-octadecatrienoyl)-3-O-beta-D-galactosyl-sn-glycerol (rxn32331; gapfilling)
NADPH + O2 + L-Tryptophan => H2O + NADP + CO2 + H+ + 3-Indoleacetaldoxime (rxn32337; gapfilling)
PPi + D-fructose-6-phosphate <=> Phosphate + H+ + beta-D-Fructose 1,6-bisphosphate (rxn32338; gapfilling)
Adenosine 3-5-bisphosphate + indol-3-ylacetothiohydroxamate-O-sulfonate => 3-phosphoadenylylsulfate + Indolylmethyl-desulfoglucosinolate (rxn32348; gapfilling)
D-Lactate + 2 Cytochromes-C-Oxidized <=> Pyruvate + 2 H+ + 2 Cytochrome c2+ (rxn32368; gapfilling)
UTP + N-acetyl-glucosamine-1-phosphate => PPi + UDP-N-acetylglucosamine (rxn32390; gapfilling)
H2O + Ferulate <=> 2 H+ + 2'-Hydroxyferulic acid (rxn32391; gapfilling)
ATP + CoA + Oleate => PPi + AMP + Oleoyl-CoA (rxn32436; gapfilling)
Isopentenyldiphosphate + (E)-geranyl phosphate => PPi + Farnesyldiphosphate (rxn32442; gapfilling)
trdrd <=> 2 H+ + trdox + 2 e- (rxn32467; gapfilling)
ADP + 1,3-diphosphateglycerate => ATP + 3-Phosphoglycerate (rxn32521; gapfilling)
gamma-Carotene => trans-lycopene (rxn32532; gapfilling)
H2O + NAD + CoA + 3-Oxo-2-methylpropanoate <=> NADH + H+ + Propionyl-CoA + H2CO3 (rxn32555; gapfilling)
phenylacetaldoxime => H2O + Benzyl cyanide (rxn32570; gapfilling)
H2O + Maltose => 2 alpha-D-Glucose (rxn32594; gapfilling)
1-(9Z,12Z-octadecadienoyl)-2-(9Z,12Z,15Z-octadecatrienoyl)-3-O-beta-D-galactosyl-sn-glycerol => H2O + 1,2-(9Z,12Z,15Z-octadecatrienoyl)-3-O-beta-D-galactosyl-sn-glycerol (rxn32597; gapfilling)
NAD + 3-Hydroxybutanoyl-CoA <=> NADH + H+ + Acetoacetyl-CoA (rxn32645; gapfilling)
CDP-N-methylethanolamine + 1,2-Diacyl-sn-glycerol <=> CMP + H+ + Phosphatidyl-N-methylethanolamine (rxn32652; gapfilling)
Dethiobiotin + S-donor <=> 2 H+ + 9-mercaptodesthiobiotin (rxn32660; gapfilling)
H+ + Arsenate + Red-Glutaredoxins <=> H2O + Arsenite + Ox-Glutaredoxins (rxn32694; gapfilling)
NH3 + HCN + 4-Oxobutanoate <=> H2O + H+ + 4-Amino-4-cyanobutanoic acid (rxn32792; gapfilling)
GTP + 2 H+ + Reduced flavodoxin <=> H2O + dGTP + Oxidized flavodoxin (rxn32799; gapfilling)
NAD + Lactate <=> NADH + Pyruvate + H+ (rxn32805; gapfilling)
D-Mannose1-phosphate + GDP-L-galactose <=> GDP-mannose + L-Galactose 1-phosphate (rxn32839; gapfilling)
HCN + Mercaptopyruvate <=> Pyruvate + H+ + Thiocyanate (rxn32855; gapfilling)
L-Serine + Selenohomocysteine <=> H2O + Selenocystathionine (rxn32860; gapfilling)
H2O + CoA + 3alpha,7alpha-Dihydroxy-5beta-cholestanoyl-CoA => 4 H+ + Propionyl-CoA + Chenodeoxycholoyl-CoA (rxn32881; gapfilling)
UTP + 2 H+ + Reduced flavodoxin <=> H2O + dUTP + Oxidized flavodoxin (rxn32887; gapfilling)
H2O + indol-3-ylacetothiohydroxamate-O-sulfonate => D-Glucose + Sulfate + H2S + 3-Indoleacetonitrile (rxn32927; gapfilling)
O2 + 4 H+ + 4 Cytochrome c2+ <=> 2 H2O + 4 Cytochromes-C-Oxidized (rxn32937; gapfilling)
NAD + Propionyl-CoA + Oxidized-Flavoproteins <=> NADH + H+ + Acrylyl-CoA + Reduced electron-transferring flavoprotein (rxn32992; gapfilling)
H2O + IAA-Asp => 2 H+ + 2-oxindole-3-acetyl-asp (rxn33013; gapfilling)
H2O + Selenocystathionine <=> NH3 + Pyruvate + Selenohomocysteine (rxn33072; gapfilling)
2-Oxoglutarate + alpha-aminoadipate => L-Glutamate + 2-Oxoadipate (rxn33144; gapfilling)
H2O + (CH3)2NH + Oxidized-Flavoproteins <=> Formaldehyde + 2 H+ + Methanamine + Reduced electron-transferring flavoprotein (rxn33159; gapfilling)
H2O + (CH3)3N + Oxidized-Flavoproteins <=> Formaldehyde + 2 H+ + (CH3)2NH + Reduced electron-transferring flavoprotein (rxn33163; gapfilling)
NADH + 1,3-diphosphateglycerate => NAD + Phosphate + 2 H+ + Glyceraldehyde3-phosphate (rxn33210; gapfilling)
H2O + Sulfite + 2 Cytochromes-C-Oxidized <=> Sulfate + 2 H+ + 2 Cytochrome c2+ (rxn33261; gapfilling)
1,2-Diacyl-sn-glycerol + CDP-N-dimethylethanolamine <=> CMP + H+ + Phosphatidyl-N-dimethylethanolamine (rxn33282; gapfilling)
H2O + 22alpha-Hydroxy-campest-4-en-3-one <=> 2 H+ + (22R,23R)-22,23-Dihydroxy-campest-4-en-3-one (rxn33293; gapfilling)
O2 + 2 4-hydroxyproline => 2 H2O + 2 H+ + 2 3-Hydroxy-L-1-pyrroline-5-carboxylate (rxn33333; gapfilling)
H2O + Melibiose => beta-D-Glucose + beta D-Galactose (rxn33339; gapfilling)
L-Ascorbate + 2 Cytochromes-C-Oxidized <=> 2 H+ + 2 Cytochrome c2+ + Dehydroascorbate (rxn33348; gapfilling)
H2O + NADP + N-methyl-beta-alanine <=> NADPH + Pyruvate + H+ + Methanamine (rxn33408; gapfilling)
2 NADPH + O2 + 2 H+ => 2 H2O + 2 NADP + 8 hn (rxn33418; gapfilling)
NADPH + 1,3-diphosphateglycerate => NADP + Phosphate + 2 H+ + Glyceraldehyde3-phosphate (rxn33477; gapfilling)
2,3-dimethyl-6-phytyl-1,4-benzoquinone => gamma-Tocopherol (rxn33538; gapfilling)
7,9,7',9'-Tetra-cis-lycopene => trans-lycopene (rxn33548; gapfilling)
H2O + Feruloyl-CoA <=> 2 H+ + 6'-hydroxyferuloyl-CoA (rxn33551; gapfilling)
H2O + beta-D-Fructose 1,6-bisphosphate <=> Phosphate + D-fructose-6-phosphate (rxn33589; gapfilling)
alpha-D-Glucose 6-phosphate <=> D-fructose-6-phosphate (rxn33602; gapfilling)
Glucose-1-phosphate + GDP-L-galactose <=> GDP-glucose + L-Galactose 1-phosphate (rxn33631; gapfilling)
CTP + 2 H+ + Reduced flavodoxin <=> H2O + dCTP + Oxidized flavodoxin (rxn33635; gapfilling)
ATP + 1,2-Diacyl-sn-glycerol <=> ADP + H+ + L-PHOSPHATIDATE (rxn33651; gapfilling)
H2O + 6-Phosphosucrose => D-Fructose + beta-D-Glucose 6-phosphate (rxn33675; gapfilling)
H2O + O2 + H2S => 2 H+ + Sulfite (rxn33681; gapfilling)
NADPH + O2 + L-Phenylalanine => H2O + NADP + CO2 + H+ + phenylacetaldoxime (rxn33722; gapfilling)
L-Cysteine + O-Phospho-L-homoserine <=> Phosphate + Cystathionine (rxn33742; gapfilling)
ATP + D-fructose-6-phosphate => ADP + H+ + beta-D-Fructose 1,6-bisphosphate (rxn33754; gapfilling)
H2O + 22alpha-Hydroxy-5alpha-campestan-3-one <=> 2 H+ + 3-Dehydro-6-deoxoteasterone (rxn33771; gapfilling)
H2O + Anhydroglycinol => 4 H+ + Coumestrol (rxn33772; gapfilling)
NADH + H+ + alpha-aminoadipate => H2O + NAD + Allysine (rxn33800; gapfilling)
D-glucose-6-phosphate <=> beta-D-Fructose 6-phosphate (rxn33838; gapfilling)
ADP + Fructose-1,6-Phosphate => ATP + beta-D-Fructose 6-phosphate (rxn33839; gapfilling)
H2O + Fructose-1,6-Phosphate => Phosphate + beta-D-Fructose 6-phosphate (rxn33840; gapfilling)
Fructose-1,6-Phosphate => Glycerone-phosphate + Glyceraldehyde3-phosphate (rxn33841; gapfilling)
NADH + H+ + 1,3 Bisphosphoglycerate => NAD + Phosphate + Glyceraldehyde3-phosphate (rxn33842; gapfilling)
ADP + 1,3 Bisphosphoglycerate => ATP + 3-Phosphoglycerate (rxn33845; gapfilling)
2-Phosphoglycerate => 3-Phosphoglycerate (rxn33847; gapfilling)
2-Phosphoglycerate => Phosphoenolpyruvate (rxn33849; gapfilling)
ADP + Oxaloacetate => ATP + Pyruvate + H2CO3 (rxn33850; gapfilling)
ADP + Succinyl-CoA => ATP + CoA + Succinate (rxn33854; gapfilling)
GDP + Succinyl-CoA => CoA + Succinate + GTP (rxn33855; gapfilling)
H2O + Fumarate => L-Malate (rxn33856; gapfilling)
NADP + 6-Phospho-D-gluconate => NADPH + CO2 + L-ribulose-5-phosphate (rxn33859; gapfilling)
L-ribulose-5-phosphate <=> ribose-5-phosphate (rxn33860; gapfilling)
Cytosolic Ribose 5 Phosphate => L-ribulose-5-phosphate (rxn33861; gapfilling)
L-Xylulose 5-phosphate + Cytosolic Ribose 5 Phosphate => Glyceraldehyde3-phosphate + Sedoheptulose7-phosphate (rxn33865; gapfilling)
Cytosolic Sedoheptulose 1,7 Bisphosphate => Glycerone-phosphate + D-Erythrose4-phosphate (rxn33866; gapfilling)
ATP + Phosphate + Pyruvate => ADP + PPi + Phosphoenolpyruvate (rxn33871; gapfilling)
Cytosolic Sedoheptulose 1,7 Bisphosphate => Phosphate + Sedoheptulose7-phosphate (rxn33874; gapfilling)
NADPH + H+ + 1,3 Bisphosphoglycerate => NADP + Phosphate + Glyceraldehyde3-phosphate (rxn33876; gapfilling)
ATP + L-ribulose-5-phosphate => ADP + H+ + D-Ribulose 1,5-bisphosphate (rxn33877; gapfilling)
0.5 O2 + Glycolate => H2O + Glyoxalate (rxn33878; gapfilling)
NADPH + H+ + 2 Cytochrome c3+ => NADP + 2 Cytochrome c2+ (rxn33885; gapfilling)
(nothing) => hn (rxn33887; gapfilling)
50 ATP + 50 Glucose-1-phosphate <=> 50 ADP + 50 PPi + Starch (rxn33894; gapfilling)
50 Glucose-1-phosphate + 50 Uracil Triphosphate <=> 50 PPi + Starch + 50 Uracil Diphosphate (rxn33895; gapfilling)
Glycerol-3-phosphate + 3 18 Carbon Fatty Acid Chain <=> Phosphate + Lipid (rxn33897; gapfilling)
7 ATP + 14 NADPH + 8 Acetyl-CoA + 14 H+ => 6 H2O + 14 NADP + 7 ADP + 7 Phosphate + 8 CoA + Palmitate (rxn33898; gapfilling)
7 ATP + 14 NADPH + 8 Acetyl-CoA + 14 H+ => 6 H2O + 14 NADP + 7 ADP + 7 Phosphate + 8 CoA + d (rxn33899; gapfilling)
NADH + O2 + H+ + Palmitate => 2 H2O + NAD + hexadecenoate (rxn33900; gapfilling)
NADH + O2 + H+ + hexadecenoate => 2 H2O + NAD + Hexadecadienoic Acid (rxn33902; gapfilling)
NADH + O2 + 3 H+ + Hexadecadienoic Acid => 2 H2O + NAD + Hexadecatrienoic Acid (rxn33903; gapfilling)
NADH + O2 + 3 H+ + Hexadecatrienoic Acid => 2 H2O + NAD + Hexadecatetraenoic Acid (rxn33904; gapfilling)
ATP + 2 NADPH + Acetyl-CoA + 3 H+ + H2CO3 => H2O + 2 NADP + ADP + Phosphate + CoA + CO2 (rxn33905; gapfilling)
NADH + O2 + H+ + ocdca => 2 H2O + NAD + octadecenoate (rxn33907; gapfilling)
NADH + O2 + H+ + octadecenoate => 2 H2O + NAD + Octadecadienoic Acid (rxn33908; gapfilling)
NADH + O2 + 3 H+ + Octadecadienoic Acid => 2 H2O + NAD + Octadecatrienoic Acid (rxn33909; gapfilling)
ATP + CoA + Palmitate <=> PPi + AMP + C (rxn33911; gapfilling)
ATP + CoA + hexadecenoate <=> PPi + AMP + C (rxn33913; gapfilling)
ATP + CoA + Hexadecadienoic Acid <=> PPi + AMP + C (rxn33914; gapfilling)
ATP + CoA + Hexadecatrienoic Acid <=> PPi + AMP + C (rxn33915; gapfilling)
ATP + CoA + Hexadecatetraenoic Acid <=> PPi + AMP + C (rxn33916; gapfilling)
ATP + CoA + ocdca <=> PPi + AMP + C (rxn33917; gapfilling)
ATP + CoA + octadecenoate <=> PPi + AMP + C (rxn33918; gapfilling)
ATP + CoA + Octadecadienoic Acid <=> PPi + AMP + C (rxn33919; gapfilling)
ATP + CoA + Octadecatrienoic Acid <=> PPi + AMP + C (rxn33920; gapfilling)
H2O + UDP-galactose + Glycerol-3-phosphate + 2 d <=> Phosphate + 2 CoA + MGDG + Uracil Diphosphate (rxn33922; gapfilling)
H2O + 2 UDP-galactose + Glycerol-3-phosphate + 2 d <=> Phosphate + 2 CoA + 2,3-Di-O-acyl-1-O-(6-O-alpha-D-galactosyl-beta-D-galactosyl)-D- glycerol + 2 Uracil Diphosphate (rxn33923; gapfilling)
2 H2O + CTP + 2 Glycerol-3-phosphate + 2 C <=> 2 Phosphate + 2 CoA + CMP + Phosphatidylglycerol (rxn33925; gapfilling)
2 H2O + CTP + 2 Glycerol-3-phosphate + 2 d <=> 2 Phosphate + 2 CoA + CMP + Phosphatidylglycerol (rxn33926; gapfilling)
H2O + D-glucose-6-phosphate <=> Phosphate + L-Inositol (rxn33927; gapfilling)
H2O + CTP + Glycerol-3-phosphate + L-Inositol + 2 C <=> 2 CoA + PPi + CMP + Phosphatidylinositol (rxn33928; gapfilling)
H2O + 4 S-Adenosyl-L-methionine + Glycerol-3-phosphate + 1.97 C <=> Phosphate + 2 CoA + 3 S-Adenosyl-homocysteine + Diacylglyceryl-N,N,N-trimethylhomoserine (rxn33929; gapfilling)
H2O + CTP + L-Serine + Glycerol-3-phosphate + 2 C <=> 2 CoA + CO2 + PPi + CMP + Phosphatidylethanolamine (rxn33930; gapfilling)
Glucose-1-phosphate + Uracil Triphosphate => PPi + UDP-glucose (rxn33932; gapfilling)
CO2 + Chlroroplastic 2-Acetolactate => 2 Pyruvate (rxn33933; gapfilling)
NADPH + H+ + Chlroroplastic 2-Acetolactate => H2O + NADP + 3-Methyl-2-oxobutanoate (rxn33934; gapfilling)
L-Glutamate + 3-Methyl-2-oxobutanoate <=> 2-Oxoglutarate + Valine (rxn33935; gapfilling)
NAD + L-Glutamate + 2-Isopropylmalate <=> NADH + CO2 + 2-Oxoglutarate + Leucine (rxn33936; gapfilling)
NADPH + H+ + 2-Aceto-2-hydroxybutanoate => H2O + NADP + 3MOP (rxn33937; gapfilling)
3MOP + Valine <=> 3-Methyl-2-oxobutanoate + Isoleucine (rxn33938; gapfilling)
Pyruvate + Valine <=> 3-Methyl-2-oxobutanoate + Alanine (rxn33939; gapfilling)
Pyruvate + L-Glutamate <=> 2-Oxoglutarate + Alanine (rxn33940; gapfilling)
Glyoxalate + Alanine <=> Pyruvate + Glycine (rxn33941; gapfilling)
ADP + Glutamate 5 Phosphate => ATP + L-Glutamate (rxn33944; gapfilling)
NADPH + H+ + Glutamate 5 Phosphate => H2O + NADP + Phosphate + 1-Pyrroline-5-carboxylate (rxn33945; gapfilling)
NADP + Proline => NADPH + 2 H+ + 1-Pyrroline-5-carboxylate (rxn33946; gapfilling)
2-Oxoglutarate + Mitochindrial Aspartate => L-Glutamate + Oxaloacetate (rxn33947; gapfilling)
L-Glutamate + Oxaloacetate <=> 2-Oxoglutarate + Aspartate (rxn33948; gapfilling)
H2O + Asparagine => NH3 + Aspartate (rxn33950; gapfilling)
ATP + Glutamine + Aspartate => PPi + AMP + L-Glutamate + Asparagine (rxn33951; gapfilling)
ATP + NH3 + L-Glutamate => ADP + Phosphate + H+ + Glutamine (rxn33952; gapfilling)
ADP + Aspartyl-4-phosphate => ATP + Aspartate (rxn33955; gapfilling)
NADPH + Aspartyl-4-phosphate => NADP + Phosphate + Asparatate Semialdehyde (rxn33956; gapfilling)
NADPH + H+ + Asparatate Semialdehyde => NADP + L-Homoserine (rxn33957; gapfilling)
H2S + O-Acetyl-L-serine <=> Acetate + Cysteine (rxn33959; gapfilling)
2-Dehydro-2-deoxyphosphoheptanoate => H2O + Phosphoenolpyruvate + D-Erythrose4-phosphate (rxn33960; gapfilling)
2-Dehydro-2-deoxyphosphoheptanoate => 5-Dehydroquinate (rxn33961; gapfilling)
2-Oxoglutarate + Arogenate => L-Glutamate + Prephenate (rxn33964; gapfilling)
Arogenate => H2O + CO2 + Phenylalanine (rxn33965; gapfilling)
NADP + Arogenate => NADPH + CO2 + H+ + L-Tyrosine (rxn33966; gapfilling)
NADPH + 2-Oxoglutarate + H+ + Glutamine <=> NADP + 2 L-Glutamate (rxn33967; gapfilling)
2 L-Glutamate + 2 Oxidizedferredoxin <=> 2-Oxoglutarate + 2 H+ + Glutamine + 2 Reducedferredoxin (rxn33968; gapfilling)
Formate + Dihydroneopterin phosphate => H2O + GTP (rxn33969; gapfilling)
2 H2O + Dihydroneopterin phosphate => Phosphate + PPi + 7,8-Duhydro-D-neopterin (rxn33970; gapfilling)
7,8-Duhydro-D-neopterin => 6-hydroxymethyl dihydropterin + Glycerose (rxn33971; gapfilling)
AMP + Dihydropterin-CH2OH-Pyrophosphate => ATP + 6-hydroxymethyl dihydropterin (rxn33972; gapfilling)
Chorismate + Glutamine <=> L-Glutamate + ADC (rxn33973; gapfilling)
ABEE + Dihydropterin-CH2OH-Pyrophosphate => PPi + Dihydropteroate (rxn33974; gapfilling)
ATP + Glycerose => ADP + H+ + Glyceraldehyde3-phosphate (rxn33975; gapfilling)
5-Methyltetrahydrofolate + Homocysteine <=> L-Methionine + Tetrahydrofolate (rxn33979; gapfilling)
H2S + O-Acetyl-L-homoserine <=> Acetate + Homocysteine (rxn33980; gapfilling)
H2O + Cystathionine => NH3 + Pyruvate + Homocysteine (rxn33983; gapfilling)
H+ + meso-2,6-Diaminopimelate => CO2 + Lysine (rxn33985; gapfilling)
ATP + NADPH + Acetyl-CoA + 2 L-Glutamate => NADP + ADP + Phosphate + CoA + 2-Oxoglutarate + N-Acetylornithine (rxn33986; gapfilling)
H2O + 2 ATP + H2CO3 + Glutamine + Ornithine => 2 ADP + 2 Phosphate + L-Glutamate + 3 H+ + Citrulline (rxn33987; gapfilling)
PPi + AMP + Arginosuccinate => ATP + Citrulline + Aspartate (rxn33988; gapfilling)
Arginosuccinate => Fumarate + Amino acid(Arg-) (rxn33989; gapfilling)
H2O + ATP + NADPH + Acetyl-CoA + 2 L-Glutamate => NADP + ADP + Phosphate + CoA + 2-Oxoglutarate + Acetate + Ornithine (rxn33990; gapfilling)
PRPP + Chorismate + Glutamine => PPi + Pyruvate + L-Glutamate + H+ + N-5-phosphoribosyl-anthranilate (rxn33991; gapfilling)
-(o-carboxyphenylamino)-1'-deoxyribulose-5'-phosphate => N-5-phosphoribosyl-anthranilate (rxn33992; gapfilling)
-(o-carboxyphenylamino)-1'-deoxyribulose-5'-phosphate => H2O + CO2 + Indoleglycerol phosphate (rxn33993; gapfilling)
PPi + Phophoribosyl ATP => ATP + PRPP (rxn33996; gapfilling)
H2O + Phophoribosyl ATP => PPi + Phosphoribosyl-AMP (rxn33997; gapfilling)
Glutamine + phosphoribulosylformimino-AICAR-phosphate => H2O + L-Glutamate + imidazole acetol-phosphate + AICAR (rxn33998; gapfilling)
2-Oxoglutarate + Histidonol Phosphate => L-Glutamate + imidazole acetol-phosphate (rxn33999; gapfilling)
H2O + Histidonol Phosphate => Phosphate + L-Histidinol (rxn34000; gapfilling)
H2O + 2 NAD + L-Histidinol <=> 2 NADH + 6 H+ + Histidine (rxn34001; gapfilling)
2 ATP + L-Glutamate + Glycine + Cysteine => 2 ADP + 2 Phosphate + GSH + 2 H+ (rxn34002; gapfilling)
2 ATP + Sulfate => ADP + PPi + 3-phosphoadenylylsulfate (rxn34004; gapfilling)
AMP + Sulfite + Oxidized glutathione => 2 GSH + 3-phosphoadenylylsulfate (rxn34005; gapfilling)
0.5 O2 + Sulfite => Sulfate + H+ (rxn34006; gapfilling)
H2S + 3 Oxidizedferredoxin => Sulfite + 3 Reducedferredoxin (rxn34007; gapfilling)
3 NADP + H2S => 3 NADPH + 3 H+ + Sulfite (rxn34008; gapfilling)
Nitrite + 3 Reducedferredoxin => H2O + NH3 + 3 Oxidizedferredoxin + Mitochindrial Hydroxide (rxn34010; gapfilling)
8 ATP + 8 NADPH + 8 L-Glutamate + 8 H+ => 8 NADP + 8 PPi + 8 AMP + 8 L-Glutamate1-semialdehyde (rxn34011; gapfilling)
3.5 O2 + 2 H+ + Hydroxymethylbilane <=> 6 H2O + 6 CO2 + Protoporphyrin (rxn34012; gapfilling)
H2O + ATP + Protoporphyrin + Mg <=> ADP + Phosphate + 2 H+ + Mg-protoporphyrin IX (rxn34013; gapfilling)
PPi + 4-(Cytidine 5-diphosphate)-2-C-methyl-D-Erythritol => CTP + 2-C-Metnyl-D-erythritol-4-phosphate (rxn34018; gapfilling)
ADP + 2-Phospho-4-(Cytidine-5-diphosphate)-2-C-methyl-D-erythritol => ATP + 4-(Cytidine 5-diphosphate)-2-C-methyl-D-Erythritol (rxn34019; gapfilling)
2-Phospho-4-(Cytidine-5-diphosphate)-2-C-methyl-D-erythritol => CMP + 2-C-methyl-D-erythritol2-4-cyclodiphosphate (rxn34020; gapfilling)
2 H+ + 2-C-methyl-D-erythritol2-4-cyclodiphosphate + ProThio => H2O + 1-Hydroxy-2-methyl-2-butenyl 4-diphosphate + ProDS (rxn34021; gapfilling)
2 Isopentenyldiphosphate => PPi + Geranyldiphosphate (rxn34022; gapfilling)
PPi + trans trans farnesyl dipho => Isopentenyldiphosphate + Geranyldiphosphate (rxn34023; gapfilling)
Isopentenyldiphosphate + trans trans farnesyl dipho => PPi + Geranylgeranyl diphosphate (rxn34024; gapfilling)
2 H2O + 2 ATP + CO2 + Glutamine => 2 ADP + Phosphate + L-Glutamate + 3 H+ + Carbamoylphosphate (rxn34026; gapfilling)
Carbamoylphosphate + Aspartate <=> Phosphate + H+ + N-Carbamoyl-L-aspartate (rxn34027; gapfilling)
0.5 O2 + H+ + N-Carbamoyl-L-aspartate => 2 H2O + Orotate (rxn34028; gapfilling)
CO2 + PPi + Uracil Monophosphate => PRPP + Orotate (rxn34029; gapfilling)
ADP + Uracil Diphosphate => ATP + Uracil Monophosphate (rxn34030; gapfilling)
ADP + Uracil Triphosphate => ATP + Uracil Diphosphate (rxn34032; gapfilling)
ATP + NH3 + Uracil Triphosphate => ADP + Phosphate + CTP (rxn34035; gapfilling)
H2O + Deoxy-CDP + ThioS => CDP + ReThio (rxn34037; gapfilling)
ATP + Deoxy-CDP => ADP + dCTP (rxn34038; gapfilling)
PPi + Deoxy-UMP => H2O + dUTP (rxn34041; gapfilling)
5-10-Methylenetetrahydrofolate + Deoxy-UMP => Dihydrofolate + Deoxy-TMP (rxn34042; gapfilling)
ATP + Deoxy-TMP => ADP + dTDP (rxn34043; gapfilling)
ADP + Deoxy-TTP => ATP + dTDP (rxn34044; gapfilling)
Uracil Diphosphate + ReThio => H2O + Deoxy-UDP + ThioS (rxn34047; gapfilling)
ATP + Deoxy-UDP => ADP + dUTP (rxn34048; gapfilling)
H2O + PRPP + Glutamine => PPi + L-Glutamate + 5-Phosphoribosylamine (rxn34051; gapfilling)
ADP + Phosphate + 5-Phospho-D-Ribosyl-Glycinemide => ATP + Glycine + 5-Phosphoribosylamine (rxn34052; gapfilling)
H2O + 5-Methyltetrahydrofolate => 4 H+ + 10-Formyltetrahydrofolate (rxn34053; gapfilling)
10-Formyltetrahydrofolate + 5-Phospho-D-Ribosyl-Glycinemide => Tetrahydrofolate + N-Formyl-GAR (rxn34054; gapfilling)
H2O + ATP + Glutamine + N-Formyl-GAR => ADP + Phosphate + L-Glutamate + H+ + 5'-Phosphoribosylformylglycinamidine (rxn34055; gapfilling)
ATP + 5'-Phosphoribosyl-4-carboxy-5-aminoimidazole + Aspartate => ADP + Phosphate + 2 H+ + SAICAR (rxn34058; gapfilling)
GTP + IMP + Aspartate => Phosphate + GDP + 2 H+ + Adenylosuccinate (rxn34059; gapfilling)
ATP + Deoxy-ADP => ADP + dATP (rxn34062; gapfilling)
PPi + AMP + GMP => H2O + ATP + Glutamine + XMP (rxn34064; gapfilling)
ATP + Deoxy-GDP => ADP + dGTP (rxn34066; gapfilling)
Ethanol + PQQ (Pyrroloquinoline-quinone) oxidized form <=> 2 H+ + Acetaldehyde + PQQ (pyrroloquinoline-quinone) reduced form (rxn34195; gapfilling)
L-Glutamate_biomass => L-Glutamate (rxn34274; gapfilling)
L-Alanine_biomass => L-Alanine (rxn34275; gapfilling)
L-Aspartate_biomass => L-Aspartate (rxn34276; gapfilling)
L-Serine_biomass => L-Serine (rxn34278; gapfilling)
L-Threonine_biomass => L-Threonine (rxn34279; gapfilling)